EC 5.5.1.1: Muconate cycloisomerase (BRENDA) (part 1 of 3)
Reaction: 2,5-dihydro-5-oxofuran-2-acetate = cis,cis-hexadienedioate
Class: Isomerases > Intramolecular lyases > Intramolecular lyases (only sub-subclass identified to date)
Synonyms: (chloro)-muconate cycloisomerase, (chloro)muconate cycloisomerase, 2-chloromuconate cycloisomerase, ADP1, anti-MLE, cis,cis-Muconate cycloisomerase, cis,cis-muconate lactonizing enzyme, cis,cis-Muconate-lactonizing enzyme, Enzymes, muconate-lactonizing, Isomerase, muconate cyclo-, MC, MC II, MC O, MCI, MCIase, MCIccaB, MLE, MLE-1, MLE-2, MLEI, muconate cycloisomerase, Muconate cycloisomerase I, Muconate lactonizing enzyme, Rho-2-CMCI, syn-MLE, TcMLE
KEGG pathways: Benzoate degradation; Chlorocyclohexane and chlorobenzene degradation; Microbial metabolism in diverse environments
MetaCyc pathways: 4-chlorocatechol degradation; 4-methylcatechol degradation (ortho cleavage); catechol degradation to beta-ketoadipate; chlorosalicylate degradation

Protein in Pseudomonas putida: studied in [Meagher 1973, Ornston 1970, Goldman 1995, Ngai 1983, Avigad 1974, Babbitt 1995, Neidhart 1990, Meagher 1990, Ngai 1993, Goldman 1987, Aldrich 1987, Kaulmann 2001, Hasson 1998, Gerlt 2009]; GJ31 [Mars 1997]; PRS2000 [Helin 1995, Vollmer 1998]; WR1323 [Oltmanns 1988]; catB (P08310) [Schell 1999]
Reaction and mechanism in Pseudomonas putida: (+)-muconolactone = cis,cis-muconate (in the reverse reaction the alpha proton of muconolactone is abstracted by a homolog of Lys166(Lys169) to generate an enolic intermediate, this intermediate undergoes vinylopous beta-elimination of the remote carboxylate group to produce cis,cis-muconate) [Babbitt 1995]; (+)-muconolactone = cis,cis-muconate (Mn2+ and Lys167 provide electrophilic stabilization of the enol/enolate intermediate that is formed during the course of the reaction) [Helin 1995]; (+)-muconolactone = cis,cis-muconate (reaction may proceed through formation of an intermediate carbanion located alpha to a carboxyl group, subsequent protonation of this putative carbanion, the carbanion is generated by attack of the remote carboxylate group on a double bond) [Neidhart 1990]; (+)-muconolactone = cis,cis-muconate (a concerted or stepwise mechanism involving carbonium ion or covalent intermediates are not likely to be operative for the enzyme-catalyzed syn (cis) elimination) [Ngai 1993]
Natural substrates and products in Pseudomonas putida: cis,cis-Muconate -> ? (enzyme of the benzoate catabolism) [Babbitt 1995]; cis,cis-Muconate -> ? (enzyme of the beta-ketoadipate pathway) [Helin 1995, Meagher 1990, Ngai 1993]; cis,cis-Muconate -> ? (the enzyme plays a key role in the beta-ketoadipate pathway of benzoate degradation) [Aldrich 1987]; cis,cis-muconate -> muconolactone (the enzyme plays a crucial role in the bacterial degradation of aromatic compounds by converting cis,cis-muconate, the product of catechol ring cleavage to (4S)-muconolactone) [Vollmer 1998]; the enzyme is a component of the beta-ketoadipate pathway [Hasson 1998]
Substrates and products in Pseudomonas putida: cis,cis-Muconate -> (+)-Muconolactone [Meagher 1973, Ornston 1970, Goldman 1995, Avigad 1974, Mars 1997, Helin 1995, Neidhart 1990, Meagher 1990, Ngai 1993, Goldman 1987, Aldrich 1987, Oltmanns 1988]; cis,trans-Muconate -> ? [Ornston 1970]; no activity against 2-carboxy-cis,cis-muconate [Ornston 1970]; cis,cis-Muconate -> (+)-Muconolactone (i.e. cis,cis-2,4-hexadiendioate, , r) [Ngai 1983, Babbitt 1995]; cis,cis-muconate -> muconolactone [Ngai 1983, Vollmer 1998, Kaulmann 2001, Schell 1999]; 2,4-dichloro-cis,cis-muconate -> ? [Vollmer 1998, Kaulmann 2001, Schell 1999]; 2-chloro-cis,cis-muconate -> (+)-2-chloromuconolactone + (+)-5-chloromuconolactone (product: mutant enzymes I54V and I54V/Y59W form 5-chloromuconolactone almost exclusively. Mutant enzymes F329I and Y59W form 2-chloromuconolactone as the main product. Mutant enzyme A271S hehaves similar to wild-type enzyme) [Vollmer 1998]; 2-methyl-cis,cis-muconate -> 2-methylmuconolactone [Vollmer 1998]; 3-chloro-cis,cis-muconate -> protoanemonin + ? (product: formed by wild-type enzyme and mutant enzymes I54V, A271S, K276N, F329I, L333V, I54V/F329I) [Vollmer 1998]; 3-Fluoro-cis,cis-muconate -> ? [Vollmer 1998, Kaulmann 2001, Schell 1999]; 3-Methyl-cis,cis-muconate -> ? [Vollmer 1998, Schell 1999]; 3-chloro-cis,cis-muconate -> ? (product: wild-type enzyme forms protoanemonin and 2-chloroprotoanemonin, mutant enzyme K169A forms cis-dienelactone and 2-chloro-cis-dienelactone) [Kaulmann 2001]; 2-chloro-cis,cis-muconate -> 5-chloromuconolactone + 2-chloromuconolactone [Schell 1999]; 2-Methyl-cis,cis-muconate -> ? [Schell 1999]; 3-chloro-cis,cis-muconate -> ? [Schell 1999]; cis,cis-muconate -> (4S)-muconolactone [Gerlt 2009]
Metals and ions in Pseudomonas putida: Mg2+ (can partially replace Mg2+) [Ornston 1970]; Mn2+ (required) [Ornston 1970, Babbitt 1995]; Mn2+ (divalent metal ion required, enzyme contains a single binding site per subunit, Km: 0.003-0.0045 mM) [Ngai 1983]; Mn2+ (divalent metal ion is required, Mn2+ is preferred) [Neidhart 1990]; Mn2+ (each of the 8 subunits contains Mn2+ ion near the active site) [Meagher 1990]
Inhibitors (-) in Pseudomonas putida: 2,4-dichloro-cis,cis-muconate (inhibitor of cis,cis-muconate conversion) [Vollmer 1998]; 2-fluoro-cis,cis-muconate (inhibitor of cis,cis-muconate conversion) [Vollmer 1998]; 3-chloro-cis,cis-muconate (inhibitor of cis,cis-muconate conversion) [Vollmer 1998]
Ki in Pseudomonas putida: 0.0035 mM for 2,4-dichloro-cis,cis-muconate (inhibitor of cis,cis-muconate conversion) [Vollmer 1998]; 0.031 mM for 2-fluoro-cis,cis-muconate (inhibitor of cis,cis-muconate conversion) [Vollmer 1998]; 0.095 mM for 3-chloro-cis,cis-muconate (inhibitor of cis,cis-muconate conversion) [Vollmer 1998]
KM in Pseudomonas putida: 0.1 mM for cis,cis-muconate [Ornston 1970]; 0.09-0.105 mM for cis,cis-muconate [Goldman 1995]; 0.424 mM for muconolactone [Ngai 1983]; 0.006 mM for 3-methyl-cis,cis-muconate (pH 7.5, 25°C, wild-type enzyme) [Vollmer 1998]; 0.0064 mM for 3-methyl-cis,cis-muconate (pH 7.5, 25°C, mutant enzyme A271S or I54V/F329) [Vollmer 1998]; 0.0072 mM for 3-methyl-cis,cis-muconate (pH 7.5, 25°C, mutant enzyme I54V) [Vollmer 1998]; 0.0091 mM for 3-methyl-cis,cis-muconate (pH 7.5, 25°C, mutant enzyme L333V) [Vollmer 1998]; 0.0097 mM for 3-methyl-cis,cis-muconate (pH 7.5, 25°C, mutant enzyme A271S) [Vollmer 1998]; 0.012 mM for 3-methyl-cis,cis-muconate (pH 7.5, 25°C, mutant enzyme K276N) [Vollmer 1998]; 0.015 mM for 3-methyl-cis,cis-muconate (pH 7.5, 25°C, mutant enzyme Y59W) [Vollmer 1998]; 0.016 mM for 3-methyl-cis,cis-muconate (pH 7.5, 25°C, mutant enzyme F329I) [Vollmer 1998]; 0.017 mM for 2-chloro-cis,cis-muconate (pH 7.5, 25°C, mutant enzyme Y59W) [Vollmer 1998]; 0.026 mM for 2,4-dichloro-cis,cis-muconate (pH 7.5, 25°C, wild-type enzyme) [Vollmer 1998]; 0.033 mM for 2-chloro-cis,cis-muconate (pH 7.5, 25°C, mutant enzyme I54V/F329I) [Vollmer 1998]; 0.034 mM for 2-chloro-cis,cis-muconate (pH 7.5, 25°C, mutant enzyme K276N) [Vollmer 1998]; 0.035 mM for cis,cis-muconate (pH 7.5, 25°C, mutant enzyme A271S) [Vollmer 1998]; 0.036 mM for 2-chloro-cis,cis-muconate (pH 7.5, 25°C, mutant enzyme L333V) [Vollmer 1998]; 0.037 mM for 2-chloro-cis,cis-muconate (pH 7.5, 25°C, mutant enzyme F329I) [Vollmer 1998]; 0.039 mM for 2,4-dichloro-cis,cis-muconate (pH 7.5, 25°C, mutant enzyme L333V) [Vollmer 1998]; 0.04 mM for 2,4-dichloro-cis,cis-muconate (pH 7.5, 25°C, mutant enzyme K276N) [Vollmer 1998]; 0.04 mM for cis,cis-muconate (pH 7.5, 25°C, wild-type enzyme) [Vollmer 1998]; 0.04 mM for 2-methyl-cis,cis-muconate (pH 7.5, 25°C, wild-type enzyme) [Vollmer 1998]; 0.044 mM for 2,4-dichloro-cis,cis-muconate (pH 7.5, 25°C, mutant enzyme A271S) [Vollmer 1998]; 0.045 mM for 3-chloro-cis,cis-muconate (pH 7.5, 25°C, mutant enzyme I54V) [Vollmer 1998]; 0.045 mM for 2,4-dichloro-cis,cis-muconate (pH 7.5, 25°C, mutant enzyme I54V/F329I) [Vollmer 1998]; 0.047 mM for 2-chloro-cis,cis-muconate (pH 7.5, 25°C, mutant enzyme I54V) [Vollmer 1998]; 0.047 mM for cis,cis-muconate (pH 7.5, 25°C, mutant enzyme Y59W and F329I) [Vollmer 1998]; 0.052 mM for cis,cis-muconate (pH 7.5, 25°C, mutant enzyme L333V) [Vollmer 1998]; 0.057 mM for 2-methyl-cis,cis-muconate (pH 7.5, 25°C, mutant enzyme A271S or I54V/F329) [Vollmer 1998]
KM in Pseudomonas putida: 0.058 mM for 2-methyl-cis,cis-muconate (pH 7.5, 25°C, mutant enzyme I54V) [Vollmer 1998]; 0.059 mM for 2-methyl-cis,cis-muconate (pH 7.5, 25°C, mutant enzyme A271S) [Vollmer 1998]; 0.059 mM for 2-chloro-cis,cis-muconate (pH 7.5, 25°C, wild-type enzyme) [Vollmer 1998]; 0.06 mM for 2-chloro-cis,cis-muconate (pH 7.5, 25°C, mutant enzyme A271S) [Vollmer 1998]; 0.063 mM for 3-fluoro-cis,cis-muconate (pH 7.5, 25°C, mutant enzyme L333V) [Vollmer 1998]; 0.068 mM for 2-methyl-cis,cis-muconate (pH 7.5, 25°C, mutant enzyme F329I) [Vollmer 1998]; 0.069 mM for 2-methyl-cis,cis-muconate (pH 7.5, 25°C, mutant enzyme Y59W) [Vollmer 1998]; 0.074 mM for 2,4-dichloro-cis,cis-muconate (pH 7.5, 25°C, mutant enzyme I54V) [Vollmer 1998]; 0.074 mM for cis,cis-muconate (pH 7.5, 25°C, mutant enzyme K276N) [Vollmer 1998]; 0.076 mM for 3-chloro-cis,cis-muconate (pH 7.5, 25°C, mutant enzyme L333V) [Vollmer 1998]; 0.078 mM for 2,4-dichloro-cis,cis-muconate (pH 7.5, 25°C, mutant enzyme F329I) [Vollmer 1998]; 0.093 mM for 2,4-dichloro-cis,cis-muconate (pH 7.5, 25°C, mutant enzyme I54V) [Vollmer 1998]; 0.096 mM for cis,cis-muconate (pH 7.5, 25°C, mutant enzyme I54V) [Vollmer 1998]; 0.097 mM for 3-fluoro-cis,cis-muconate (pH 7.5, 25°C, wild-type enzyme) [Vollmer 1998]; 0.1 mM for 3-fluoro-cis,cis-muconate (pH 7.5, 25°C, mutant enzyme A271S or I54V/F329) [Vollmer 1998]; 0.11 mM for 2-methyl-cis,cis-muconate (pH 7.5, 25°C, mutant enzyme L333V) [Vollmer 1998]; 0.14 mM for cis,cis-muconate (pH 7.5, 25°C, mutant enzyme I54V/F329I) [Vollmer 1998]; 0.15 mM for 3-fluoro-cis,cis-muconate (pH 7.5, 25°C, mutant enzyme F329I) [Vollmer 1998]; 0.15 mM for 3-fluoro-cis,cis-muconate (pH 7.5, 25°C, mutant enzyme Y59W) [Vollmer 1998]; 0.18 mM for 3-chloro-cis,cis-muconate (pH 7.5, 25°C, mutant enzyme A271S) [Vollmer 1998]; 0.18 mM for 2-methyl-cis,cis-muconate (pH 7.5, 25°C, mutant enzyme K276N) [Vollmer 1998]; 0.21 mM for 3-chloro-cis,cis-muconate (pH 7.5, 25°C, mutant enzyme I54V/F329I) [Vollmer 1998]; 0.23 mM for 3-fluoro-cis,cis-muconate (pH 7.5, 25°C, mutant enzyme K276N) [Vollmer 1998]; 0.32 mM for 3-chloro-cis,cis-muconate (pH 7.5, 25°C, wild-type enzyme) [Vollmer 1998]; 0.55 mM for 3-chloro-cis,cis-muconate (pH 7.5, 25°C, mutant enzyme K276N) [Vollmer 1998]; 0.69 mM for 3-chloro-cis,cis-muconate (pH 7.5, 25°C, mutant enzyme F329I) [Vollmer 1998]
kcat in Pseudomonas putida: 1.4 s-1 for muconolactone [Ngai 1983]; 13.9 s-1 for cis,cis-muconate (expressed per catalytic center) [Ngai 1983]; 0.4 s-1 for 2,4-dichloro-cis,cis-muconate (pH 7.5, 25°C, mutant enzyme L333V) [Vollmer 1998]; 3.4 s-1 for 2,4-dichloro-cis,cis-muconate (pH 7.5, 25°C, mutant enzyme K276N) [Vollmer 1998]; 36.6 s-1 for 2,4-dichloro-cis,cis-muconate (pH 7.5, 25°C, mutant enzyme K276N) [Vollmer 1998]; 43.8 s-1 for 2-chloro-cis,cis-muconate (pH 7.5, 25°C, mutant enzyme L333V) [Vollmer 1998]; 52.8 s-1 for 2,4-dichloro-cis,cis-muconate (pH 7.5, 25°C, mutant enzyme L333V) [Vollmer 1998]; 174 s-1 for 2,4-dichloro-cis,cis-muconate (pH 7.5, 25°C, mutant enzyme A271S) [Vollmer 1998]; 192 s-1 for 2-chloro-cis,cis-muconate (pH 7.5, 25°C, mutant enzyme K276N) [Vollmer 1998]; 198 s-1 for 2,4-dichloro-cis,cis-muconate (pH 7.5, 25°C, wild-type enzyme) [Vollmer 1998]; 432 s-1 for 2,4-dichloro-cis,cis-muconate (pH 7.5, 25°C, mutant enzyme I54V) [Vollmer 1998]; 600 s-1 for 2-chloro-cis,cis-muconate (pH 7.5, 25°C, mutant enzyme I54V/F329I) [Vollmer 1998]; 900 s-1 for 2-chloro-cis,cis-muconate (pH 7.5, 25°C, mutant enzyme Y59W and A271S) [Vollmer 1998]; 1320 s-1 for 2,4-dichloro-cis,cis-muconate (pH 7.5, 25°C, mutant enzyme I54V/F329I) [Vollmer 1998]; 1920 s-1 for 2,4-dichloro-cis,cis-muconate (pH 7.5, 25°C, mutant enzyme F329I) [Vollmer 1998]; 2100 s-1 for 2-chloro-cis,cis-muconate (pH 7.5, 25°C, mutant enzyme I54V) [Vollmer 1998]; 2880 s-1 for 2-chloro-cis,cis-muconate (pH 7.5, 25°C, mutant enzyme F329I) [Vollmer 1998]; 2940 s-1 for 2-chloro-cis,cis-muconate (pH 7.5, 25°C, wild-type enzyme) [Vollmer 1998]; 3120 s-1 for 3-chloro-cis,cis-muconate (pH 7.5, 25°C, mutant enzyme L333V) [Vollmer 1998]; 3240 s-1 for 3-methyl-cis,cis-muconate (pH 7.5, 25°C, mutant enzyme L333V) [Vollmer 1998]; 3840 s-1 for 3-chloro-cis,cis-muconate (pH 7.5, 25°C, wild-type enzyme) [Vollmer 1998]; 4080 s-1 for cis,cis-muconate (pH 7.5, 25°C, mutant enzyme L333V) [Vollmer 1998]; 5700 s-1 for 3-methyl-cis,cis-muconate (pH 7.5, 25°C, mutant enzyme K276N) [Vollmer 1998]; 6600 s-1 for 3-chloro-cis,cis-muconate (pH 7.5, 25°C, mutant enzyme I54V/F329I) [Vollmer 1998]; 8400 s-1 for 3-methyl-cis,cis-muconate (pH 7.5, 25°C, mutant enzyme Y59W) [Vollmer 1998]; 12000 s-1 for 3-chloro-cis,cis-muconate (pH 7.5, 25°C, mutant enzyme I54V) [Vollmer 1998]; 16200 s-1 for 3-methyl-cis,cis-muconate (pH 7.5, 25°C, mutant enzyme F329I) [Vollmer 1998]; 18600 s-1 for 3-methyl-cis,cis-muconate (pH 7.5, 25°C, mutant enzyme A271S or I54V/F329) [Vollmer 1998]
kcat in Pseudomonas putida: 19200 s-1 for 2-methyl-cis,cis-muconate (pH 7.5, 25°C, mutant enzyme L333V) [Vollmer 1998]; 22800 s-1 for 3-chloro-cis,cis-muconate (pH 7.5, 25°C, mutant enzyme K276N) [Vollmer 1998]; 27600 s-1 for 3-chloro-cis,cis-muconate (pH 7.5, 25°C, mutant enzyme F329I) [Vollmer 1998]; 32400 s-1 for cis,cis-muconate (pH 7.5, 25°C, mutant enzyme I54V/F329I) [Vollmer 1998]; 35400 s-1 for 3-methyl-cis,cis-muconate (pH 7.5, 25°C, wild-type enzyme) [Vollmer 1998]; 39000 s-1 for 2-methyl-cis,cis-muconate (pH 7.5, 25°C, mutant enzyme I54V) [Vollmer 1998]; 40800 s-1 for 3-methyl-cis,cis-muconate (pH 7.5, 25°C, mutant enzyme A271S) [Vollmer 1998]; 44400 s-1 for 3-methyl-cis,cis-muconate (pH 7.5, 25°C, mutant enzyme I54V) [Vollmer 1998]; 57600 s-1 for 3-chloro-cis,cis-muconate (pH 7.5, 25°C, mutant enzyme A271S) [Vollmer 1998]; 66000 s-1 for cis,cis-muconate (pH 7.5, 25°C, mutant enzyme Y59W) [Vollmer 1998]; 72000 s-1 for 2,4-dichloro-cis,cis-muconate (pH 7.5, 25°C, mutant enzyme I54V) [Vollmer 1998]; 84000 s-1 for 2-methyl-cis,cis-muconate (pH 7.5, 25°C, mutant enzyme A271S or I54V/F329) [Vollmer 1998]; 126000 s-1 for cis,cis-muconate (pH 7.5, 25°C, mutant enzyme K276N) [Vollmer 1998]; 150000 s-1 for cis,cis-muconate (pH 7.5, 25°C, mutant enzyme I54V) [Vollmer 1998]; 156000 s-1 for cis,cis-muconate (pH 7.5, 25°C, mutant enzyme F329I) [Vollmer 1998]; 192000 s-1 for 3-fluoro-cis,cis-muconate (pH 7.5, 25°C, mutant enzyme Y59W) [Vollmer 1998]; 222000 s-1 for 2-methyl-cis,cis-muconate (pH 7.5, 25°C, mutant enzyme Y59W) [Vollmer 1998]; 234000 s-1 for 2-methyl-cis,cis-muconate (pH 7.5, 25°C, wild-type enzyme) [Vollmer 1998]; 246000 s-1 for 3-fluoro-cis,cis-muconate (pH 7.5, 25°C, mutant enzyme L333V) [Vollmer 1998]; 294000 s-1 for 3-fluoro-cis,cis-muconate (pH 7.5, 25°C, mutant enzyme I54V/F329I) [Vollmer 1998]; 304000 s-1 for 2-methyl-cis,cis-muconate (pH 7.5, 25°C, mutant enzyme A271S) [Vollmer 1998]; 312000 s-1 for 3-fluoro-cis,cis-muconate (pH 7.5, 25°C, mutant enzyme K276N) [Vollmer 1998]; 360000 s-1 for 3-fluoro-cis,cis-muconate (pH 7.5, 25°C, mutant enzyme A271S) [Vollmer 1998]; 426000 s-1 for cis,cis-muconate (pH 7.5, 25°C, mutant enzyme A271S) [Vollmer 1998]; 480000 s-1 for 3-fluoro-cis,cis-muconate (pH 7.5, 25°C, mutant enzyme F329I) [Vollmer 1998]; 534000 s-1 for 3-fluoro-cis,cis-muconate (pH 7.5, 25°C, wild-type enzyme) [Vollmer 1998]; 600000 s-1 for 2-methyl-cis,cis-muconate (pH 7.5, 25°C, mutant enzyme K276N or F329I) [Vollmer 1998]; 756000 s-1 for cis,cis-muconate (pH 7.5, 25°C, wild-type enzyme) [Vollmer 1998]
Specific activity in Pseudomonas putida: 90 µmol/min/mg [Meagher 1973, Meagher 1990]; 87.3 µmol/min/mg [Ornston 1970]; 187 µmol/min/mg [Avigad 1974]
Source tissue in Pseudomonas putida: culture condition:benzoate-grown cell [Meagher 1973, Mars 1997]; culture condition:1,4-dichlorobenzene-grown cell [Oltmanns 1988]
Variants in Pseudomonas putida: A271S (ratio of turnover number to Km-value: 1.5fold decrease with cis,cis-muconate as substrate, 3.3fold decrease with 2-chloro-cis,cis-muconate as substrate, 27fold increase with 3-chloro-cis,cis-muconate as substrate, 1.9fold decrease with 2,4-dichloro-cis,cis-muconate as substrate, 1.5fold decrease with 3-fluoro-cis,cis-muconate as substrate, 1.1fold increase with 2-methyl-cis,cis-muconate as substrate, 1.1fold decrease with 3-methyl-cis,cis-muconate as substrate) [Vollmer 1998]; F329I (ratio of turnover number to Km-value: 5.7fold decrease with cis,cis-muconate as substrate, 1.6fold increase with 2-chloro-cis,cis-muconate as substrate, 3.4fold increase with 3-chloro-cis,cis-muconate as substrate, 3.2fold increase with 2,4-dichloro-cis,cis-muconate as substrate, 1.7fold decrease with 3-fluoro-cis,cis-muconate as substrate, 1.5fold increase with 2-methyl-cis,cis-muconate as substrate, 5.8fold decrease with 3-methyl-cis,cis-muconate as substrate) [Vollmer 1998]; I54V (ratio of turnover number to Km-value: 11.9fold decrease with cis,cis-muconate as substrate, nearly identical to wild-type value with 2-chloro-cis,cis-muconate and 3-methyl-cis,cis-muconate as substrate, 22fold increase with 3-chloro-cis,cis-muconate as substrate, 1.67fold decrease with 2,4-dichloro-cis,cis-muconate as substrate, 5.8fold decrease with 3-fluoro-cis,cis-muconate as substrate, 8.8fold decrease with 2-methyl-cis,cis-muconate as substrate) [Vollmer 1998]; I54V/F329I (ratio of turnover number to Km-value: 81.5fold decrease with cis,cis-muconate as substrate, 2.6fold decrease with 2-chloro-cis,cis-muconate as substrate, 2.7fold increase with 3-chloro-cis,cis-muconate as substrate, 3.8fold increase with 2,4-dichloro-cis,cis-muconate as substrate, 2fold decrease with 3-fluoro-cis,cis-muconate as substrate, 4fold decrease with 2-methyl-cis,cis-muconate as substrate, 2fold decrease with 3-methyl-cis,cis-muconate as substrate) [Vollmer 1998]; K276N (ratio of turnover number to Km-value: 10.7fold decrease with cis,cis-muconate as substrate, 8.7fold decrease with 2-chloro-cis,cis-muconate as substrate, 3.5fold increase with 3-chloro-cis,cis-muconate as substrate, 8.7fold decrease with 2,4-dichloro-cis,cis-muconate as substrate, 4.1fold decrease with 3-fluoro-cis,cis-muconate as substrate, 16.7fold decrease with 2-methyl-cis,cis-muconate as substrate, 12.1fold decrease with 3-methyl-cis,cis-muconate as substrate) [Vollmer 1998]; L333V (ratio of turnover number to Km-value: 238fold decrease with cis,cis-muconate as substrate, 41.5fold decrease with 2-chloro-cis,cis-muconate as substrate, 3.4fold increase with 3-chloro-cis,cis-muconate as substrate, 5.9fold decrease with 2,4-dichloro-cis,cis-muconate as substrate, 1.4fold decrease with 3-fluoro-cis,cis-muconate as substrate, 34.6fold decrease with 2-methyl-cis,cis-muconate as substrate, 16.5fold decrease with 3-methyl-cis,cis-muconate as substrate) [Vollmer 1998]
Variants in Pseudomonas putida: Y59W (ratio of turnover number to Km-value: 12.9fold decrease with cis,cis-muconate as substrate, nearly identical to wild-type value with 2-chloro-cis,cis-muconate as substrate, 4.4fold decrease with 3-fluoro-cis,cis-muconate, 1.8fold decrease with 2-methyl-cis,cis-muconate as substrate, 10.2fold decrease with 3-methyl-cis,cis-muconate as substrate) [Vollmer 1998]; K169A (70000fold reduction in activity with cis,cis-muconate, 110000fold reduction in activity with 3-fluoro-cis,cis-muconate, 310fold reduction in activity with 3-chloro-cis,cis-muconate, 2.6fold reduction in activity with 2,4-dichloro-cis,cis-muconate. Wild-type enzyme forms protoanemonin and 2-chloroprotoanemonin from 3-chloro-cis,cis-muconate, mutant enzyme K169A forms cis-dienelactone and 2-chloro-cis-dienelactone) [Kaulmann 2001]; F329I (the ratio of turnover number to Km-value: 5.7fold decrease with cis,cis-muconate as substrate, 1.5fold increase with 2-chloro-cis,cis-muconate, 3.4fold increased with 3-chloro-cis,cis-muconate, 3.16fold increase with 2,4-dichloro-cis,cis-muconate, 1.7fold decrease with 3-fluoro-cis,cis-muconate, 1.55fold increase with 2-methyl-cis,cis-muconate and 5.8fold increase with 3-methyl-cis,cis-muconate) [Schell 1999]; I54V (ratio of turnover number to Km-value: 11.9fold decrease with cis,cis-muconate as substrate, nearly identical with 2-chloro-cis,cis-muconate, 22fold increase with 3-chloro-cis,cis-muconate, 1.6fold decrease with 2,4-dichloro-cis,cis-muconate, 5.75fold decrease with 3-fluoro-cis,cis-muconate, 6fold decrease with 2-methyl-cis,cis-muconate and 1.3fold increase with 3-methyl-cis,cis-muconate) [Schell 1999]
Subunits in Pseudomonas putida: x * 39000-42000, SDS-PAGE [Meagher 1973]; hexamer (6 * 41600-44000, sedimentation equilibrium studies in presence of 6 M guanidine-HCL, gel filtration in presence of guanidine-HCl, calculation from amino acid composition, SDS-PAGE) [Avigad 1974]; octamer (8 * 40000) [Meagher 1990]; x * 40000, SDS-PAGE, calculation from nucleotide sequence [Aldrich 1987]
Molecular weight in Pseudomonas putida: 220000 Da [Ornston 1970]; 248500-260000 Da (sedimentation equilibrium studies, gel filtration) [Avigad 1974]; 40000 Da (8 * 40000) [Meagher 1990]; 40000 Da (x * 40000, SDS-PAGE, calculation from nucleotide sequence) [Aldrich 1987]
pH optimum in Pseudomonas putida: 7 [Ornston 1970]
pH range in Pseudomonas putida: 6-8 (about 65% of maximal activity at pH 6 and pH 8) [Ornston 1970]
pH stability in Pseudomonas putida: 5.2-8.3 (25°C, stable) [Ngai 1983]
Thermal stability in Pseudomonas putida: 60 °C (quite stable at) [Ornston 1970]
Crystal structure in Pseudomonas putida: crystal structure at 6.5 A resolution [Goldman 1995]; crystal structure at 1.85 A resolution [Helin 1995]; X-ray crystal structure compared with that of mandelate racemase [Neidhart 1990]; crystal structure at 3 A resolution [Goldman 1987]; hanging drop vapor diffusion method, packing of the octameric enzyme in the crystal form is unusual, because the asymmetric unit contains three subunits [Hasson 1998]; muatnt enzyme F329I and I54V [Schell 1999]
Purification in Pseudomonas putida: recombinant enzyme [Kaulmann 2001]; recombinant enzyme expressed in Escherichia coli JM105 [Hasson 1998]
Names used in Pseudomonas putida: MLE [Hasson 1998, Gerlt 2009]; MCIase [Schell 1999]; Muconate lactonizing enzyme [Gerlt 2009]

Protein in Rhodococcus erythropolis: AN-13 [Murakami 1998a]; 1CP [Solyanikova 1995]
Natural substrates and products in Rhodococcus erythropolis: cis,cis-Muconate -> ? (catalyzes the second step of the beta-ketoadipate pathway) [Murakami 1998a]
Substrates and products in Rhodococcus erythropolis: 2-Methyl-cis,cis-muconate -> ? (at 6.1% of the activity relative to cis,cis-muconate) [Murakami 1998a]; 3-Methyl-cis,cis-muconate -> beta-Methylmuconolactone (at 5.6% of the activity relative to cis,cis-muconate) [Murakami 1998a]; cis,cis-Muconate -> (+)-Muconolactone [Murakami 1998a, Solyanikova 1995]; 2-Chloro-cis,cis-muconate -> (not stated) [Solyanikova 1995]; 2-Chloro-cis,cis-muconate -> 1CP [Solyanikova 1995]; 2-Methyl-cis,cis-muconate -> (not stated) [Solyanikova 1995]; 2-Methyl-cis,cis-muconate -> 1CP [Solyanikova 1995]; 3-Chloro-cis,cis-muconate -> 5-Chloromuconolactone dehalogenation is not catalyzed [Solyanikova 1995]; 3-Chloro-cis,cis-muconate -> 1CP 5-Chloromuconolactone dehalogenation is not catalyzed [Solyanikova 1995]; 3-Methyl-cis,cis-muconate -> beta-Methylmuconolactone [Solyanikova 1995]; 3-Methyl-cis,cis-muconate -> 1CP beta-Methylmuconolactone [Solyanikova 1995]; cis,cis-Muconate -> 1CP (+)-Muconolactone [Solyanikova 1995]
Metals and ions in Rhodococcus erythropolis: Co2+ (is the best metal ion activator) [Murakami 1998a]; Mn2+ (activates to a lower extent than Co2+) [Murakami 1998a]
Inhibitors (-) in Rhodococcus erythropolis: CuSO4 [Murakami 1998a]; DTNB [Murakami 1998a]; EDTA [Murakami 1998a]; HgCl2 [Murakami 1998a]; nitriloacetic acid [Murakami 1998a]; PCMB [Murakami 1998a]
Source tissue in Rhodococcus erythropolis: culture condition:4-chlorophenol-grown cell [Solyanikova 1995]; culture condition:benzoate-grown cell [Solyanikova 1995]
Subunits in Rhodococcus erythropolis: x * 42000, SDS-PAGE [Murakami 1998a]; x * 40000-42000, SDS-PAGE [Solyanikova 1995]
Molecular weight in Rhodococcus erythropolis: 42000 Da (x * 42000, SDS-PAGE) [Murakami 1998a]; 400000 Da (gel filtration) [Murakami 1998a]; 230000 250000 nondenaturing electrophoresis, gel filtration [Solyanikova 1995]
Thermal stability in Rhodococcus erythropolis: 60 °C (10 min, less than 20% loss of activity) [Murakami 1998a]; 65 °C (10 min, enzyme loses most of its activity) [Murakami 1998a]
Storage in Rhodococcus erythropolis: 4°C, pH 7.0, enzyme retains more than 70% of the maximum activity after 24 h [Murakami 1998a]; -20°C, enzyme concentration 0.0035 mg/ml, 50 mM MOPS buffer, pH 6.5, 26% loss of activity after 2 months [Solyanikova 1995]; 20°C, enzyme concentration 0.0035 mg/ml, 50 mM MOPS buffer, pH 6.5, 69% loss of activity after 2 months [Solyanikova 1995]; 4°C, enzyme concentration 0.0035 mg/ml, 50 mM MOPS buffer, pH 6.5, no loss of activity after 2 months [Solyanikova 1995]
KM (mM) in Rhodococcus erythropolis: 0.0487 3-methyl-cis,cis-muconate [Solyanikova 1995]; 0.0559 2-chloro-cis,cis-muconate [Solyanikova 1995]; 0.0667 2-methyl-cis,cis-muconate [Solyanikova 1995]; 0.0813 cis,cis-muconate [Solyanikova 1995]; 1.24 3-chloro-cis,cis-muconate [Solyanikova 1995]
Organism in Rhodococcus erythropolis: 1CP [Solyanikova 1995]
Temperature Stability [°C] in Rhodococcus erythropolis: 60 30 min, 17% loss of activity [Solyanikova 1995]
kcat (1/s) in Rhodococcus erythropolis: 2 3-methyl-cis,cis-muconate [Solyanikova 1995]; 3.2 3-methyl-cis,cis-muconate [Solyanikova 1995]; 3.6 2-chloro-cis,cis-muconate [Solyanikova 1995]; 8.8 3-chloro-cis,cis-muconate [Solyanikova 1995]; 24.7 cis,cis-muconate [Solyanikova 1995]
pH Optimum in Rhodococcus erythropolis: 7 [Solyanikova 1995]

References:
[Meagher 1973] Meagher, R.B.; Ornston, L.N. Relationships among enzymes of the beta-ketoadipate pathway. I. Properties of cis,cis-muconate-lactonizing enzyme and muconolactone isomerase from Pseudomonas putida (1973), Biochemistry, 12, 3523-3530.
[Ornston 1970] Ornston, L.N. Conversion of catechol and protocatechuate to beta-ketoadipate (Pseudomonas putida) (1970), Methods Enzymol., 17A, 529-549.
[Goldman 1995] Goldman, A.; Ollis, D.; Ngai, K.L.; Steitz, T.A. Crystal structure of muconate lactonizing enzyme at 6.5 A resolution (1995), J. Mol. Biol., 182, 353-355.
[Ngai 1983] Ngai, K.L.; Ornston, L.N.; Kallen, R.G. Enzymes of the beta-ketoadipate pathway in Pseudomonas putida: kinetic and magnetic resonance studies of the cis,cis-muconate cycloisomerase catalyzed reaction (1983), Biochemistry, 22, 5223-5230.
[Avigad 1974] Avigad, G.; Englard, S.; Olsen, B.R.; Wolfenstein-Todel, C.; Wiggins, R. Molecular properties of cis,cis-muconate cycloisomerase from Pseudomonas putida (1974), J. Mol. Biol., 89, 651-662.
[Murakami 1998a] Murakami, S.; Takemoto, J.; Takenaka, S.; Shinke, R.; Aoki, K. Purification and characterization of muconate cycloisomerase from aniline-assimilating Rhodococcus erythropolis (1998), J. Ferment. Bioeng., 85, 521-524.
[Mars 1997] Mars, A.E.; Kasberg, T.; Kaschabek, S.R.; van Agteren, M.H.; Janssen, D.B.; Reineke, W. Microbial degradation of chloroaromatics: use of the meta-cleavage pathway for mineralization of chlorobenzene (1997), J. Bacteriol., 179, 4530-4537.
[Babbitt 1995] Babbitt, P.C.; Mrachko, G.T.; Hasson, M.S.; Huisman, G.W.; Kolter, R.; Ringe, D.; Petsko, G.A.; Kenyon, G.L.; Gerlt, J.A. A functionally diverse enzyme superfamily that abstracts the alpha protons of carboxylic acids (1995), Science, 267, 1159-1161.
[Helin 1995] Helin, S.; Kahn, P.C.; Guha, B.L.; Mallows, D.G.; Goldman, A. The refined X-ray structure of muconate lactonizing enzyme from Pseudomonas putida PRS2000 at 1.85 A resolution (1995), J. Mol. Biol., 254, 918-941.
[Neidhart 1990] Neidhart, D.J.; Kenyon, G.L.; Gerlt, J.A.; Petsko, G.A. Mandelate racemase and muconate lactonizing enzyme are mechanistically distinct and structurally homologous (1990), Nature, 347, 692-694.
[Meagher 1990] Meagher, R.B.; Ngai, K-L.; Ornston, L.N. Muconate cycloisomerase (1990), Methods Enzymol., 188, 126-130.
[Ngai 1993] Ngai, K.L.; Kallen, R.G. Enzymes of the beta-ketoadipate pathway in Pseudomonas putida: primary secondary kinetic and equilibrium deuterium isotope effects upon the interconversion of (+)-muconolactone to cis,cis-muconate catalyzed by cis,cis-muconate cycloisomerase (1993), Biochemistry, 22, 5231-5236.
[Goldman 1987] Goldman, A.; Ollis, D.L.; Steitz, T.A. Crystal structure of muconate lactonizing enzyme at 3 A resolution (1987), J. Mol. Biol., 194, 143-153.
[Aldrich 1987] Aldrich, T.L.; Frantz, B.; Gill, J.F.; Kilbane, J.J.; Chakrabarty, A.M. Cloning and complete nucleotide sequence determination of the catB gene encoding cis,cis-muconate lactonizing enzyme (1987), Gene, 52, 185-195.
[Solyanikova 1995] Solyanikova, I.P.; Maltseva, O.V.; Vollmer, M.D.; Golovleva, L.A.; Schlömann, M. Characterization of muconate and chloromuconate cycloisomerase from Rhodococcus erythropolis 1CP: indications for functionally convergent evolution among bacterial cycloisomerases (1995), J. Bacteriol., 177, 2821-2826.
[Oltmanns 1988] Oltmanns, R.H.; Rast, H.G.; Reineke, W. Degradation of 1,4-dichlorobenzene by enriched and constructed bacteria (1988), Appl. Microbiol. Biotechnol., 28, 609-616.
[Vollmer 1998] Vollmer, M.D.; Hoier, H.; Hecht, H.J.; Schell, U.; Groning, J.; Goldman, A.; Schlomann, M. Substrate specificity of and product formation by muconate cycloisomerases: an analysis of wild-type enzymes and engineered variants (1998), Appl. Environ. Microbiol., 64, 3290-3299.
[Kaulmann 2001] Kaulmann, U.; Kaschabek, S.R.; Schlomann, M. Mechanism of chloride elimination from 3-chloro- and 2,4-dichloro-cis,cis-muconate: new insight obtained from analysis of muconate cycloisomerase variant CatB-K169A (2001), J. Bacteriol., 183, 4551-4561.
[Hasson 1998] Hasson, M.S.; Schlichting, I.; Moulai, J.; Taylor, K.; Barrett, W.; Kenyon, G.L.; Babbitt, P.C.; Gerlt, J.A.; Petsko, G.A.; Ringe, D. Evolution of an enzyme active site: the structure of a new crystal form of muconate lactonizing enzyme compared with mandelate racemase and enolase (1998), Proc. Natl. Acad. Sci. USA, 95, 10396-10401.
[Schell 1999] Schell, U.; Helin, S.; Kajander, T.; Schlomann, M.; Goldman, A. Structural basis for the activity of two muconate cycloisomerase variants toward substituted muconates (1999), Proteins Struct. Funct. Genet., 34, 125-136.
[Gerlt 2009] Gerlt, J. Evolution of enzymatic activities in the enolase superfamily: Stereochemically distinct mechanisms in two famillies of cis,cis-muconate lactonizing enzymes (2009), Biochemistry, 48, 1445-1453.